PadR regulon
Bacillus licheniformis DSM 13, RegPrecise 3

Biological process: Phenolic acid stress response
Effector: p-Coumaric acid; Ferulic acid
Regulator family: PadR
Regulator locus tag: BLi03079
Regulog: PadR - Bacillales
Regulator type: Transcription factor
Regulation mode: repressor
Size: 1 genes in 1 operons
Method: comparative genomics reconstruction; positions are relative to the first gene's start codon

Regulated operons:
Operon padC
  Site: ATATATGTAAATATCAACATGTTT at -58 (score 6.6)
  padC (BLi03407): Phenolic acid decarboxylase (EC 4.1.1.-)
